Candidate Homo sapiens genes, from OCR of the figure and alias matching: SIRT1, RHO, NQO1, MTOR

Caption: Intervention to reduce ROS for the prevention of CIN: evidence from in vitro, in vivo and clinical studies. In response to the mechanisms involved in ROS production in CIN, interventions to reduce ROS via complex pathways are illustrated. The MAPK pathway was inhibited by statins, GKT137831 and probucol. The SIRT1 pathway was inhibited by resveratrol. Rho/ROCK pathway was inhibited by fasudil. The Nrf-2/HO-1 pathway was inhibited by sulforaphane and salvianolic acid B. Antioxidant agents reported to exert benefits in CIN prevention have also been shown in this figure. CIN, contrast-induced nephropathy; GLP-1, glucagon-like peptide-1; MAPK, mitogen-activated protein kinase; MESNA, sodium-2-mercaptoethane sulphonate; mTOR, mammalian target of rapamycin; Nrf-2/HO-1, nuclear factor erythroid 2-related factor 2/heme oxygenase 1; ROCK, rho-kinase; ROS, reactive oxygen species; SIRT1, silent information regulator
Paper: Contrast-induced nephropathy and oxidative stress: mechanistic insights for better interventional approaches. Prit Kusirisin, et al. J Transl Med. 2020;18:400. PMC7576747, F3
Pathway figure: Intervention to reduce ROS for the prevention of CIN: evidence from in vitro, in vivo and clinical studies
